Kluyveromyces_marxianus-GEM: Aminoacyl-tRNA biosynthesis
Organism: Kluyveromyces marxianus
17 reactions and 26 genes.

reaction | equation | compartment | EC | gene rule | PMID
r_1097: L-Cysteine:tRNA(Cys) ligase (AMP-forming) | ATP + L-cysteine + tRNA(Cys), cytoplasmic → AMP + Cys-tRNA(Cys) + diphosphate | cytoplasm | 6.1.1.16 | KLMA_10137 | -
r_1098: L-Cysteine:tRNA(Cys) ligase (AMP-forming) | ATP + L-cysteine + tRNA(Cys), mitochondrial → AMP + Cys-tRNA(Cys) + diphosphate | mitochondrion | 6.1.1.16 | KLMA_10137 | -
r_1099: L-Histidine:tRNA(His) ligase (AMP-forming) | ATP + L-histidine + tRNA(His), cytoplasmic → AMP + diphosphate + His-tRNA(His) | cytoplasm | 6.1.1.21 | HARS | -
r_1100: L-Histidine:tRNA(His) ligase (AMP-forming) | ATP + L-histidine + tRNA(His), mitochondrial → AMP + diphosphate + His-tRNA(His) | mitochondrion | 6.1.1.21 | HARS | -
r_1101: L-Tyrosine:tRNA(Tyr) ligase (AMP-forming) | ATP + L-tyrosine + tRNA(Tyr), cytoplasmic → AMP + diphosphate + Tyr-tRNA(Tyr) | cytoplasm | 6.1.1.1 | MSY1 or TYS1 | -
r_1102: L-Alanine:tRNA(Ala) ligase (AMP-forming) | ATP + L-alanine + tRNA(Ala), cytoplasmic → Ala-tRNA(Ala) + AMP + diphosphate + H+ | cytoplasm | 6.1.1.7 | ALA1 | -
r_1103: L-Asparagine:tRNA(Asn) ligase (AMP-forming) | ATP + L-asparagine + tRNA(Asn), cytoplasmic → AMP + Asn-tRNA(Asn) + diphosphate | cytoplasm | 6.1.1.22 | DED81 or SLM5 | -
r_1104: L-Glutamine:tRNA(Gln) ligase (AMP-forming) | ATP + L-glutamine + tRNA(Gln), cytoplasmic → AMP + diphosphate + Gln-tRNA(Gln) + H+ | cytoplasm | 6.1.1.18 | GLN4 | -
r_1105: glycine:tRNA(Gly) ligase (AMP-forming) | ATP + L-glycine + tRNA(Gly), cytoplasmic → AMP + diphosphate + Gly-tRNA(Gly) + H+ | cytoplasm | 6.1.1.14 | GRS1 | -
r_1106: L-Lysine:tRNALys ligase (AMP-forming) | ATP + L-lysine + tRNA(Lys), cytoplasmic → AMP + diphosphate + Lys-tRNA(Lys) | cytoplasm | 6.1.1.6 | KRS1 or MSK1 | -
r_1107: L-Methionine:tRNAMet ligase (AMP-forming) | ATP + L-methionine + tRNA(Met), cytoplasmic → AMP + diphosphate + Met-tRNA(Met) | cytoplasm | 6.1.1.10 | MES1 or MSM1 | -
r_1108: L-Phenylalanine:tRNA(Ala) ligase (AMP-forming) | ATP + L-phenylalanine + tRNA(Phe), cytoplasmic → AMP + diphosphate + Phe-tRNA(Phe) | cytoplasm | 6.1.1.20 | FRS1 or FRS2 or pheS | -
r_1109: L-proline:tRNA(Pro) ligase (AMP-forming) | ATP + L-proline + tRNA(Pro), cytoplasmic → AMP + diphosphate + H+ + Pro-tRNA(Pro) | cytoplasm | 6.1.1.15 | AIM10 or KLMA_10435 | -
r_1110: L-Serine:tRNA(Ser) ligase (AMP-forming) | ATP + L-serine + tRNA(Ser), cytoplasmic → AMP + diphosphate + H+ + Ser-tRNA(Ser) | cytoplasm | 6.1.1.11 | DIA4 or SES1 | -
r_1111: L-Threonine:tRNA(Thr) ligase (AMP-forming) | ATP + L-threonine + tRNA(Thr), cytoplasmic → AMP + diphosphate + Thr-tRNA(Thr) | cytoplasm | 6.1.1.3 | MST1 or THS1 | -
r_1112: Glu-tRNA(Gln):L-glutamine amido-ligase(ADP-forming) | ATP + H2O + L-glutamine + L-glutamyl-tRNA(Gln) → ADP + Gln-tRNA(Gln) + 2 H+ + L-glutamate + phosphate | cytoplasm | 6.3.5.7 | HER2 or PET112 | -
r_1113: L-Aspartate:tRNA(Asp) ligase (AMP-forming) | ATP + L-aspartate + tRNA(Asp), cytoplasmic → AMP + Asp-tRNA(Asp) + diphosphate | cytoplasm | 6.1.1.12, 6.1.1.23 | DPS1 or MSD1 | -

Genes: KLMA_10137, HARS, MSY1, TYS1, ALA1, DED81, SLM5, GLN4, GRS1, KRS1, MSK1, MES1, MSM1, FRS1, FRS2, pheS, AIM10, KLMA_10435, DIA4, SES1, MST1, THS1, HER2, PET112, DPS1, MSD1